RHEA:40923: 1,2-di-(9Z-octadecenoyl)-sn-glycero-3-phosphocholine + H2O = 1-(9Z-octadecenoyl)-sn-glycero-3-phosphocholine + (9Z)-octadecenoate + H(+)

Left side:
- 1,2-di-(9Z-octadecenoyl)-sn-glycero-3-phosphocholine [1,2-dioleoyl-sn-glycero-3-phosphocholine]: CHEBI:74669; formula C44H84NO8P, charge 0; SMILES CCCCCCCC/C=C\CCCCCCCC(=O)OC[C@H](COP(=O)([O-])OCC[N+](C)(C)C)OC(=O)CCCCCCC/C=C\CCCCCCCC
- H2O [water]: CHEBI:15377; formula H2O, charge 0; SMILES O
Right side:
- 1-(9Z-octadecenoyl)-sn-glycero-3-phosphocholine [1-O-oleoyl-sn-glycero-3-phosphocholine]: CHEBI:28610; formula C26H52NO7P, charge 0; SMILES CCCCCCCC/C=C\CCCCCCCC(=O)OC[C@@H](O)COP(=O)([O-])OCC[N+](C)(C)C
- (9Z)-octadecenoate [oleate]: CHEBI:30823; formula C18H33O2, charge -1; SMILES CCCCCCCC/C=C\CCCCCCCC(=O)[O-]
- H(+) [hydron]: CHEBI:15378; formula H, charge 1; SMILES [H+]
Reaction SMILES (left to right): CCCCCCCC/C=C\CCCCCCCC(=O)OC[C@H](COP(=O)([O-])OCC[N+](C)(C)C)OC(=O)CCCCCCC/C=C\CCCCCCCC.[H]O[H]>>CCCCCCCC/C=C\CCCCCCCC(=O)OC[C@@H](O)COP(=O)([O-])OCC[N+](C)(C)C.CCCCCCCC/C=C\CCCCCCCC(=O)[O-].[H+]
Status: approved, chemically balanced.
Specific form of: 1,2-di-(9Z-octadecenoyl)-sn-glycero-3-phosphocholine + H2O = (9Z-octadecenoyl)-sn-glycero-3-phosphocholine + (9Z)-octadecenoate + H(+) (RHEA:38699)

Enzymes curated in Swiss-Prot (15 proteins, 9 organisms):
- Homo sapiens (Human): PLAAT3, Phospholipase A and acyltransferase 3 (P53816; physiological direction left-to-right; experimental; PMID:22923616); PLB1, Phospholipase B1, membrane-associated (Q6P1J6; physiological direction left-to-right; by similarity); PLA2G15, Lysosomal phospholipase A and acyltransferase (Q8NCC3; physiological direction left-to-right; curator inference; PMID:11790796)
- Rattus norvegicus (Rat): Plb1, Phospholipase B1, membrane-associated (O54728; physiological direction left-to-right; experimental; PMID:9442064); Plaat3, Phospholipase A and acyltransferase 3 (P53817; physiological direction left-to-right; by similarity); Pla2g15, Lysosomal phospholipase A and acyltransferase (Q675A5; physiological direction left-to-right; curator inference; PMID:15294901)
- Bos taurus (Bovine): PLA2G15, Lysosomal phospholipase A and acyltransferase (Q8WMP9; physiological direction left-to-right; by similarity)
- Canis lupus familiaris (Dog) (Canis familiaris): PLA2G15, Lysosomal phospholipase A and acyltransferase (Q6XPZ3; physiological direction left-to-right; by similarity)
- Cavia porcellus (Guinea pig): PLB1, Phospholipase B1, membrane-associated (O70320; physiological direction left-to-right; by similarity)
- Monodelphis domestica (Gray short-tailed opossum): PLB1, Phospholipase B1, membrane-associated (Q06HQ7; physiological direction left-to-right; by similarity)
- Mus musculus (Mouse): Plb1, Phospholipase B1, membrane-associated (Q3TTY0; physiological direction left-to-right; by similarity); Plaat3, Phospholipase A and acyltransferase 3 (Q8R3U1; physiological direction left-to-right; by similarity); Pla2g15, Lysosomal phospholipase A and acyltransferase (Q8VEB4; physiological direction left-to-right; curator inference; PMID:11790796, PMID:17626977)
- Oryctolagus cuniculus (Rabbit): PLB1, Phospholipase B1, membrane-associated (Q05017; physiological direction left-to-right; by similarity)
- Pongo abelii (Sumatran orangutan) (Pongo pygmaeus abelii): PLAAT3, Phospholipase A and acyltransferase 3 (Q5R611; physiological direction left-to-right; by similarity)

Literature: PMID:9442064, PMID:22923616
